# small nucleolar RNA SNORA59
KEGG ortholog K28341
Symbol: SNORA59, ACA59

[Genes in model organisms]
* Homo sapiens (human): SNORA59B, SNORA59A
